EC 3.1.4.1: phosphodiesterase I (BRENDA) (part 8 of 11)
Reaction: [nucleotide]n + H2O = [nucleotide]m + Nucleotide

Function (continued):
- malfunction (whilst the enzyme mutants H493R (SCAN1) and H263A retain the ability to bind an apurinic/apyrimidinic site-containing DNA, both mutants do not reveal endonuclease activity); Homo sapiens [Lebedeva 2012]
- metabolism ((R,S)-isoproterenol decreases the amount of ecto-nucleotide pyrophosphatase/phosphodiesterase 1 protein by 75% and 81%, respectively. Contrary to downregulation of ecto-nucleotide pyrophosphatase/phosphodiesterase 1, an upregulation of glial fibrillary acidic protein, a differentiation marker for astrocytic cells is observed. Ca2+, PKA, PI 3-K/PKB/GSK-3, Epac/Rap1/PP2A and MAP kinase modules are not involved in the inhibition of ecto-nucleotide pyrophosphatase/phosphodiesterase 1 gene expression, overview); Rattus norvegicus [Aerts 2011]
- metabolism (TDP1 knockdown does not produce a change in sensitivity to camptothecin, whereas co-silencing of other pathways cooperating with TDP1 in cell response to topoisomerase I poisons indicates that XRCC1 and BRCA1 are major regulators of sensitivity); Homo sapiens [Perego 2011]
- metabolism (the tyrosyl-DNA phosphodiesterase I hydrolyzes the phosphotyrosyl linkage between degraded Top1 and DNA, then polynucleotide kinase phosphatase hydrolyzes the resulting 3'-phosphate end and catalyzes the phosphorylation of the 5'-hydroxyl end of the broken DNA strand. This results in a broken DNA strand with termini consisting of a 5'-phosphate and 3'-hydroxyl for DNA repair. DNA polymerase beta replaces the missing DNA segment, and finally DNA ligase III reseals the broken DNA. Tyrosyl-DNA phosphodiesterase I is the only enzyme that specifically catalyzes the hydrolysis of the phosphodiester bond between the catalytic Tyr723 of Top1 and DNA-3'-phosphate); Homo sapiens [Nguyen 2012]
- physiological function (AtTDP plays a clear role in the repair of topoisomerase I-DNA complexes in Arabidopsis, the tyrosyl-DNA phosphodiesterase 1 is a key enzyme that hydrolyzes the phosphodiester bond between tyrosine of topoisomerase and 3'-phosphate of DNA and repairs topoisomerase-mediated DNA damage during chromosome metabolism. Recombinant AtTDP protein certainly hydrolyzes the 3'-phosphotyrosyl DNA substrates related to repairing in vivo topoisomerase I-DNA-induced damage); Arabidopsis thaliana [Lee 2010]
- physiological function (PC-1 is an enzymatic generator of diphosphate and a critical regulator of tissue mineralization); Homo sapiens [Li 2010]
- physiological function (SMPDL3A is the major nucleotide phosphodiesterase secreted by human THP-1 macrophages after LXR stimulation, it may play a novel role in the pathobiology of atherosclerosis. SMPDL3A is a major source of nucleotide phosphodiesterase activity secreted by LXR-stimulated human macrophages, enzyme expression and secretion is regulated by intracellular cAMP, and is regulated by liver X receptor, LXR,. The CREs in the promoter region of SMPDL3A may play a functional role in primary human macrophages. The enzyme is capable of hydrolyzing sphingomyelin in oxidized LDL particles, transforming them into a more aggregation prone form which is more readily retained by arterial proteoglycans. But SMPDL3A is not an acid sphingomyelinase, but unexpectedly is active against nucleotide diphosphate and triphosphate substrates at acidic and neutral pH); Homo sapiens [Traini 2014]
- physiological function (human tyrosyl-DNA phosphodiesterase 1 catalyzes the apurinic/apyrimidinic site cleavage reaction to generate breaks with the 3'- and 5'-phosphate termini. The enzyme activity can contribute to the repair of apurinic/apyrimidinic sites particularly in DNA structures containing ssDNA region or apurinic/apyrimidinic sites in the context of clustered DNA lesions); Homo sapiens [Lebedeva 2012]
- physiological function (phosphodiesterase 1 plays a role in decreased cGMP level contributing to increased contraction in arteries from hypertensive rats. Ang II augments PDE1 activation, decreasing the bioavailability of cyclic guanosine 3',5'-monophosphate, and contributing to increased vascular contractility, effects of different PDF isozymes, overview); Rattus norvegicus [Giachini 2011]
- physiological function (role and underlying mechanism of cyclic nucleotide phosphodiesterase 1, PDE1, in regulating collagen I in synthetic vascular smooth muscle cells, overview); Rattus norvegicus [Cai 2011]
- physiological function (role of Tdp1 in the new APE-independent base excision repair pathway in mammals); Homo sapiens [Lebedeva 2011]
- physiological function (th enzyme participates in topoisomerase I-mediated DNA damage repair process and thereby counteracts the cytotoxic effect of topoisomerase I inhibitors); Leishmania donovani [Banerjee 2010]
- physiological function (the enzyme catalyzes the repair of 3'-DNA adducts, such as the 3'-phosphotyrosyl linkage of DNA topoisomerase I to DNA); Saccharomyces cerevisiae [Comeaux 2015]
- physiological function (the enzyme is critical for neuroprotection, normal longevity, and repair of damaged DNA through the removal of blocking lesions at the 3'-ends of DNA or RNA); Drosophila melanogaster [Guo 2014]
- physiological function (the enzyme plays a critical role in the cellular repair of topoisomerase 1-mediated DNA damage); Homo sapiens [Lv 2014]
- physiological function (the enzyme plays a key role in the removal of DNA damage resulting from Topo1 inhibition or caused by other anticancer drugs, e.g., temozolomide, bleomycin, etoposide, etc.); Homo sapiens [Khomenko 2016]
- physiological function (the enzyme plays a key role in the repair of damaged DNA resulting from the topoisomerase I inhibitor camptothecin and a variety of other DNA-damaging anticancer agents); Homo sapiens [Conda-Sheridan 2013]
- physiological function (tyrosyl-DNA phosphodiesterase 1 catalyses the hydrolysis of phosphodiester linkages between a DNA 3' phosphate and a tyrosine residue as well as a variety of other DNA 3 substituents, and is implicated in the repair of covalent complexes involving eukaryotic type IB topoisomerases. Processing by the proteasome is required for TDP1 cleavage in vivo); Homo sapiens [Interthal 2011]
- physiological function (tyrosyl-DNA phosphodiesterase 1 is a key enzyme that hydrolyzes the phosphodiester bond between tyrosine of topoisomerase and 3'-phosphate of DNA and repairs topoisomerase-mediated DNA damage during chromosome metabolism); Homo sapiens [Lee 2010]
- physiological function (tyrosyl-DNA phosphodiesterase 1 is an enzyme vital to the repair of covalent DNA-topoisomerase adducts, e.g. induced by the mycotoxin alternariol, it affects alternariol-mediated genotoxicity. TDP1 plays an important role in the repair of topoisomerase-mediated DNA damage. The repair enzyme TDP1 is a factor for the modulation of AOH-mediated DNA damage in human cells. TDP1 is also involved in the repair of topoisomerase II-induced DNA damage); Homo sapiens [Fehr 2010]
- physiological function (tyrosyl-DNA phosphodiesterase 1 plays a unique function as it catalyzes the repair of topoisomerase I-mediated DNA damage. TDP1 alone can account for mild levels of camptothecin resistance, repair of topoisomerase I-mediated DNA damage likely occurs through redundant pathways mainly implicating BRCA1 and XRCC1, but not RAD17 and PARP1); Homo sapiens [Perego 2011]
- physiological function (tyrosyl-DNA phosphodiesterase 1 repairs topoisomerase I cleavage complexes by hydrolyzing their 3'-phosphotyrosyl DNA bonds and repairs bleomycin-induced DNA damage by hydrolyzing 3'-phosphoglycolates); Homo sapiens [Murai 2012]
- physiological function (tyrosyl-DNA phosphodiesterase 1 repairs topoisomerase I cleavage complexes by hydrolyzing their 3'-phosphotyrosyl DNA bonds and repairs bleomycin-induced DNA damage by hydrolyzing 3'-phosphoglycolates. The yeast enzyme is also implicated in the repair of topoisomerase II-DNA cleavage complexes. The enzyme and CtIP act in parallel pathways for the repair of topoisomerase I cleavage complexes and methyl methanesulfonate-induced lesions but are epistatic for topoisomerase II cleavage complexes); Gallus gallus [Murai 2012]
- physiological function (tyrosyl-DNA phosphodiesterase I is a eukaryotic DNA repair enzyme that catalyzes the removal of covalent 3'-DNA adducts, the enzyme hydrolyzes the 3'-phospho-tyrosyl that in the cell covalently links DNA topoisomerase I and DNA); Rattus norvegicus, Canis lupus familiaris, Gallus gallus, Drosophila melanogaster [Comeaux 2014]
- physiological function (tyrosyl-DNA phosphodiesterase I is a eukaryotic DNA repair enzyme that catalyzes the removal of covalent 3'-DNA adducts, the enzyme hydrolyzes the 3'-phospho-tyrosyl that in the cell covalently links DNA topoisomerase I and DNA. Phosphorylation of Ser81 regulates hTdp1 targeting to sites of DNA damage and stabilizes its interaction with X-ray repair cross-complementing protein 1 (XRCC1) and/or DNA ligase III similar to how ATM-mediated phosphorylation of PNKP promotes its activity at DNA lesions. The human enzyme expressed in DT40 chicken B-lymphoblast cells plays a protective role against etoposide); Homo sapiens [Comeaux 2014]
- physiological function (tyrosyl-DNA phosphodiesterase I is a eukaryotic DNA repair enzyme that catalyzes the removal of covalent 3'-DNA adducts, the enzyme hydrolyzes the 3'-phospho-tyrosyl that in the cell covalently links DNA topoisomerase I and DNA. The enzyme may play a role in chemo-resistance to pharmacologic inhibitors of topoisomerase I); Saccharomyces cerevisiae [Comeaux 2014]
- physiological function (tyrosyl-DNA phosphodiesterase I is a eukaryotic DNA repair enzyme that catalyzes the removal of covalent 3'-DNA adducts, the enzyme hydrolyzes the 3'-phospho-tyrosyl that in the cell covalently links DNA topoisomerase I and DNA. The enzyme plays a role in suppressing etoposide-induced DNA damage); Mus musculus [Comeaux 2014]
- physiological function (tyrosyl-DNA-phosphodiesterase 1 is a DNA repair enzyme that removes irreversible protein-linked 3'-DNA complexes, 3'-phosphoglycolates, alkylation damage-induced DNA breaks, and 3'-deoxyribose nucleosides. The enzyme plays an active role in the repair of topoisomerase II-induced DNA damage); Homo sapiens [Borda 2015]

Expression:
- PDE1 mRNA expression is investigated; Homo sapiens [Shimizu 2009]
- generation of single Tdp1-knock-out Gallus gallus DT40 cells and of dual Tdp1-CtIP-deficient DT40 cells; Gallus gallus [Murai 2012]
- down-regulated (cAMP-dependent inhibition of NPP1 expression not involving the the activator protein-1 motif present in the promoter of the rat NPP1 gene. (R,S)-Isoproterenol decreases the amount of ecto-nucleotide pyrophosphatase/phosphodiesterase 1 protein by 75% and 81%, respectively. Contrary to downregulation of ecto-nucleotide pyrophosphatase/phosphodiesterase 1 , an upregulation of glial fibrillary acidic protein, a differentiation marker for astrocytic cells is observed. Ca2+, PKA, PI 3-K/PKB/GSK-3, Epac/Rap1/PP2A and MAP kinase modules are not involved in the inhibition of ecto-nucleotide pyrophosphatase/phosphodiesterase 1 gene expression); Rattus norvegicus [Aerts 2011]
- up-regulated (angiotensin II upregulates phosphodiesterase 1A expression); Rattus norvegicus [Giachini 2011]
- up-regulated (fibroblast growth factor-2, FGF2, specifically induces PC-1 expression in calvarial pre-osteoblasts, which occurs via a transcriptional mechanism involving Runx2. FGF2 promotes Msx2-stimulated PC-1 expression via Frs2/MAPK signaling, Msx2 promotes transcription of the PC-1 gene downstream of FGF2, overview. both Msx2 and Runx2 are recruited to a conserved core Msx2 binding site within the PC-1 gene promoter upon FGF2 stimulation, and that Msx2 and Runx2 function together to induce PC-1 gene expression in osteoblastic cells); Homo sapiens [Li 2010]
- up-regulated (genomic instability and cellular senescence in vascular smooth muscle cells increase enzyme expression); Homo sapiens [Bautista Nino 2015]
- up-regulated (the enzyme encoding gene is upregulated in bladder tumor versus healthy urothelium tissue. The enzyme is induced by cAMP, the up-regulation of enzyme secretion by raised cAMP levels are mediated by a PKA-independent pathway. The enzyme is strongly upregulated by cholesterol loading, increase in SMPDL3A mRNA expression due to cholesterol accumulation and by and synthetic LXR ligands); Homo sapiens [Traini 2014]

Localisation:
- no targeting of isozyme NPP3 to plastids; Oryza sativa [Kaneko 2011]
- overview on subcellular localization; Mammalia [Bollen 2000]
- chloroplast (isozyme NPP1 contains a plastid-targeting signal); Oryza sativa [Kaneko 2011]
- cytoplasm; Mus musculus [Belli 1993]
- cytoplasm (tumor cell line, N-ethylmaleimide-sensitive); Mus musculus, Homo sapiens [Fukazawa 1988]
- cytoplasmic membrane; Bos taurus, Homo sapiens, Rattus norvegicus [Maruyama 1993a, Maruyama 1993b, Stefanovic 1995, Cameselle 1984]
- cytoplasmic membrane (N-ethylmaleimide-sensitive, lymphoblastoma L5178Y); Mus musculus [Fukazawa 1985]
- cytoplasmic membrane (PC-1); Mus musculus, Homo sapiens, Rattus norvegicus [Belli 1993, Belli 1994, Uriarte 1995, Rebbe 1991]
- cytoplasmic membrane (PC-1 is a type-II membrane protein); Mus musculus [Rebbe 1991]
- cytoplasmic membrane (dithiothreitol-sensitive); Mus musculus, Homo sapiens, Bos taurus [Fukazawa 1988]
- cytoplasmic membrane (mammary gland); Bos taurus [Kanno 1989]
- endoplasmic reticulum; Homo sapiens [Goldfine 2008]
- extracellular; Rattus norvegicus [Stefanovic 1995]
- extracellular (PC-1, active site of plasma-membrane-associated PC-1 appears to be located extracellularly); Mus musculus, Homo sapiens, Rattus norvegicus [Belli 1993, Belli 1994, Uriarte 1995]
- extracellular (the enzyme is secreted); Mus musculus [Traini 2014]
- extracellular (the enzyme is secreted, secretion of SMPDL3A is increased by cholesterol, synthetic regulated by liver X receptor ligands, and cyclic AMP in primary macrophages); Homo sapiens [Traini 2014]
- kinetoplast; Leishmania donovani [Banerjee 2010]
- lipid particle (milk fat); Bos taurus [Kanno 1989]
- lysosome; Sus scrofa, Rattus norvegicus [Razzell 1961a, Razzell 1961b, Cai 2011]
- membrane; Homo sapiens [Picher 2000, Goldfine 2008]
- membrane (PC-1 is a class II transmembrane glycoprotein); Homo sapiens [Patel 2009]
- microsome; Homo sapiens, Rattus norvegicus, Sus scrofa [Sakura 1998, Razzell 1961a, Razzell 1961b, Razzell 1963]
- nucleus; Rattus norvegicus, Sus scrofa, Mus musculus, Arabidopsis thaliana [Razzell 1961a, Razzell 1963, Yang 2009, Lee 2010]
- nucleus (the enzyme harbours a nuclear localization signal at its C-terminus); Leishmania donovani [Banerjee 2010]
- plasma membrane; Rattus norvegicus [Asensio 2007]
- synaptosome; Rattus norvegicus [Asensio 2007]

Source tissue:
- overview on tissue distribution; Mammalia [Bollen 2000]
- A-431 cell (vulva carcinoma cells); Homo sapiens [Fehr 2010]
- adipose tissue (PC-1 is either overexpressed or overactive in adipose tissue of insulin-resistant individuals both nondiabetic and diabetic); Homo sapiens [Goldfine 2008]
- aorta (arteries from hypertensive rats, vascular PDE1A, PDE1B, PDE1C, and PDE5 isoforms); Rattus norvegicus [Giachini 2011]
- AS-30D cell (hepatocarcinoma cell line); Rattus norvegicus [Garcia-Nieto 2001]
- blood plasma; Mus musculus, Homo sapiens [Belli 1993, Luthje 1985, Traini 2014]
- blood platelet; Homo sapiens [Acosta Maldonado 2008]
- blood platelet (colocalization with ecto-nucleoside triphosphate diphosphohydrolase and ecto-5'-nuleotidase on platelet surface); Rattus norvegicus [Fuerstenau 2006]
- brain; Homo sapiens, Bos taurus [Goldfine 2008, Laddha 2009]
- brain (no difference in enzyme activity between young and adult animals); Rattus norvegicus [Asensio 2007]
- C6 glioma cell; Rattus norvegicus [Aerts 2011]
- cartilage; Homo sapiens [Nadel 2014]
- central nervous system; Rattus norvegicus [Asensio 2007]
- cerebellum (highest enzyme activities in synaptic membranes from cerebellum, hypothalamus, hippocampus); Rattus norvegicus [Asensio 2007]
- chondrocyte; Homo sapiens [Goldfine 2008, Nadel 2014]
- chondrocyte (high expression level); Homo sapiens [Patel 2009]
- DT-40 cell; Gallus gallus [Murai 2012]
- Ehrlich ascites carcinoma cell; Mus musculus [Fukazawa 1988]
- epididymis; Homo sapiens [Goldfine 2008]
- epithelial cell (of airway); Homo sapiens [Picher 2000]
- fibroblast (dermal fibroblasts, PC-1 is either overexpressed or overactive in fibroblasts of insulin-resistant individuals both nondiabetic and diabetic); Homo sapiens [Goldfine 2008]
- fibroblast (tumor-derived and normal fibroblasts, patients with neurofibromatosis); Homo sapiens [Maruyama 1993b]
- fibroblast cell line (Ltk- mouse fibroblast line); Mus musculus [Belli 1993]
- fibrosarcoma cell (Meth A tumor); Mus musculus [Fukazawa 1988]
- FM3A cell; Mus musculus [Fukazawa 1988]
- fruit body; Flammulina velutipes [Kurosawa 1984]
- germ; Hordeum vulgare [Dhule 2006]
- HCT-116 cell; Homo sapiens [Fehr 2010]
- heart; Homo sapiens, Rattus norvegicus [Razzell 1961a, Goldfine 2008]
- heart (heart left ventricle, expression of isoforms NPP2 and NPP3, not NPP1. NPP3 shows the highest abundance); Rattus norvegicus [Ruecker 2007]
- HeLa cell; Homo sapiens [Fukazawa 1988, Borda 2015]
- hepatoma cell line (PLC/ PRF/5 human hepatoma); Homo sapiens [Fukazawa 1988]
- hippocampus (highest enzyme activities in synaptic membranes from cerebellum, hypothalamus, hippocampus); Rattus norvegicus [Asensio 2007]
- HL-60 cell; Homo sapiens [Fukazawa 1988]
- hypothalamus (highest enzyme activities in synaptic membranes from cerebellum, hypothalamus, hippocampus); Rattus norvegicus [Asensio 2007]
- IGROV-1 cell; Homo sapiens [Perego 2011]
- intestine; Rattus norvegicus, Sus scrofa, Bos taurus [Razzell 1961a, Hawley 1984, Culp 1985, Kelly 1975, Kelly 1977]
- intestine (dithiothreitol-sensitive); Bos taurus [Fukazawa 1988]
- intestine (intestinal mucosa); Bos taurus, Sus scrofa [Hawley 1983, Razzell 1963]
- J-774 cell; Mus musculus [Traini 2014]
- juxtaglomerular cell (JG cells, isoform 1C, isolated from 8-to 10-week-old C57/BL6 mice, cells in the kidney which synthesize, store and release renin (EC 3.4.23.15)); Mus musculus [Ortiz-Capisano 2009]
- K-562 cell; Homo sapiens [Fukazawa 1988]
- KB cell; Homo sapiens [Fukazawa 1988]
- kidney; Homo sapiens, Rattus norvegicus, Sus scrofa [Razzell 1961a, Razzell 1961b, Razzell 1963, Goldfine 2008]
- kidney (calf); Bos taurus [Maruyama 1993a]
- kidney (ecto-phosphodiesterase activity is not mediated by isoform PDE1, PDE2, PDE3, PDE4, PDE5, PDE6, PDE7, PDE9, PDE10,or PDE11 activity); Rattus norvegicus [Jackson 2007]
- L-1210 cell; Mus musculus [Fukazawa 1988]
- L-5178-Y cell; Mus musculus [Fukazawa 1985]
- leaf; Beta vulgaris, Avena sativa [Lerch 1972, Udvardy 1970]
- liver; Rattus norvegicus, Homo sapiens, Sus scrofa [Futai 1967, Fukazawa 1988, Razzell 1961a, Razzell 1961b, Razzell 1963, Yano 1985, Cameselle 1984, Garcia-Nieto 2001]
- liver (PC-1, nucleotide pyrophosphatase/phosphodiesterase I); Rattus norvegicus [Lopez-Gomez 1998, Uriarte 1995]
- liver (dithiothreitol-sensitive); Mus musculus [Fukazawa 1988, Fukazawa 1985]
- liver (human liver and liver neoplasm from human); Homo sapiens [Razzell 1961a]
- lung; Rattus norvegicus, Sus scrofa, Homo sapiens [Razzell 1961a, Razzell 1963, Goldfine 2008]
- lymphocyte; Homo sapiens [Goldfine 2008]
- macrophage; Rattus norvegicus, Homo sapiens, Mus musculus [Stefanovic 1995, Traini 2014]
- mammary gland; Bos taurus [Kanno 1989]
- MC3T3-E1(C4) cell; Mus musculus [Hatch 2009]
- MCF-7 cell; Homo sapiens [Khomenko 2016]
- melanoma cell line (human malignant melanoma MAA cell line); Homo sapiens [Shimizu 2009]
- mesangial cell; Rattus norvegicus [Stefanovic 1995]
- MH134 cell; Mus musculus [Fukazawa 1988]
- milk fat; Bos taurus [Kanno 1989]
- MM46 cell; Mus musculus [Fukazawa 1988]
- MOLT-3 cell; Homo sapiens [Fukazawa 1988]
- monocyte; Homo sapiens [Traini 2014]
- MOPC 315 cell (MOPC 315); Mus musculus [Rebbe 1991]
- mucosa; Bos taurus, Sus scrofa [Hawley 1983, Razzell 1963]
- myeloma cell; Mus musculus [Yang 2009]
- myeloma cell line (mouse myeloma cell line NS-1); Mus musculus [Belli 1993]
- myeloma cell line (murine mouse myeloma cell line P3-X63-Ag653); Mus musculus [Fukazawa 1988]
- olfactory sensory neuron (OSN cilia, PDE1C is detected primarily in the cilial layer, whereas PDE4A is detected in OSN cell bodies, dentrites and axons. The loss of one of the PDEs does not effect the occurrence of the other PDE. The localization of the PDE4A protein is normal in PDE1c-/- knockout mutant mice and vice versa); Mus musculus [Cygnar 2009]
- osteoblast; Mus musculus, Homo sapiens [Hatch 2009, Li 2010, Nadel 2014]
- ovary cancer cell; Homo sapiens [Perego 2011]
- pancreatic islet; Homo sapiens [Goldfine 2008]
- placenta; Homo sapiens [Goldfine 2008]
- plasmodium (microplasmodium); Physarum polycephalum [Robinson 1986]
- root; Daucus carota [Harvey 1970]

References:
[Futai 1967] Futai, M.; Mizuno, D. A new phosphodiesterase forming nucleoside 5'-monophosphate from rat liver. Its partial purification and substrate specificity for nicotinamide adenine dinucleotide and oligonucleotides (1967), J. Biol. Chem., 242, 5301-5307.
[Sakura 1998] Sakura, H.; Nagashima, S.; Nakashima, A.; Maeda, M. Characterization of fetal serum 5'-nucleotide phosphodiesterase: A novel function as a platelet aggregation inhibitor in fetal circulation (1998), Thromb. Res., 91, 83-89.
[Kanno 1989] Kanno, C.; Ohmura, Y.; Yanagisawa, H. Comparative study of the enzymatic properties of phosphodiesterases I from the plasma membrane of lactating bovine mammary gland and bovine milk fat globule membrane (1989), Agric. Biol. Chem., 53, 607-613.
[Fukazawa 1988] Fukazawa, H.; Nishimura, T.; Tanaka, N.; Suzuki, H. 5'-Nucleotide phosphodiesterase and alkaline phosphatase in tumor cells: evidence for existence of novel species in the cytosol (1988), Biochim. Biophys. Acta, 966, 99-106.
[Fukazawa 1985] Fukazawa, H.; Suzuki, H.; Tanaka, N. A novel tumor-associated molecular species of 5'-nucleotide phosphodiesterase (1985), Biochem. Biophys. Res. Commun., 130, 1072-1077.
[Robinson 1986] Robinson, A.K.; Barnes, L.D. Three diadenosine 5',5'''-P1,P4-tetraphosphate hydrolytic enzymes from Physarum polycephalum with differential effects by calcium: a specific dinucleoside polyphosphate pyrophosphohydrolase, a nucleotide pyrophosphatase, and a phosphodiesterase (1986), Arch. Biochem. Biophys., 248, 502-515.
[Lerch 1972] Lerch, B.; Wolf, G. Isolation of phosphodiesterase from sugar beet leaves (1972), Biochim. Biophys. Acta, 258, 206-218.
[Harvey 1970] Harvey, C.L.; Olson, K.C.; Wright, R. Further purification and properties of phosphodiesterase from the carrot (1970), Biochemistry, 9, 921-925.
[Razzell 1961a] Razzell, W.E. Tissue and intracellular distribution of two phophodiesterases (1961), J. Biol. Chem., 236, 3028-3030.
[Razzell 1961b] Razzell, W.E. Partial purification and properties of phosphodiesterase I from hog kidney (1961), J. Biol. Chem., 236, 3031-3036.
[Hawley 1983] Hawley, D.M.; Crisp, M.; Hodes, M.E. The synthesis of 4-methylumbelliferyl phenylphosphonate and its use in an improved method for the zymogram analysis of phosphodiesterase I (1983), Anal. Biochem., 129, 522-528.
[Hawley 1984] Hawley, D.M.; Schulz, A.R.; Hodes, M.E. A comparative kinetic analysis of six substrates widely used for the detection and quantitation of phosphodiesterase I (1984), Enzyme, 32, 105-109.
[Maruyama 1993a] Maruyama, E.; Iwamatsu, A.; Takashima, S. Purification and amino acid microsequencing of alkaline phosphodiesterase I from calf kidney (1993), Biochem. Mol. Biol. Int., 29, 579-586.
[Maruyama 1993b] Maruyama, E.; Takashima, S. Characterization of over-expressed alkaline phosphodiesterase I in tumor-derived fibroblasts from patients with neurofibromatosis (1993), Cell Biochem. Funct., 11, 271-277.
[Belli 1993] Belli, S.I.; van Driel, I.R.; Goding, J.W. Identification and characterization of a soluble form of the plasma cell membrane glycoprotein PC-1 (5'-nucleotide phosphodiesterase) (1993), Eur. J. Biochem., 217, 421-428.
[Belli 1994] Belli, S.I.; Goding, J.W. Biochemical characterization of human PC-1, an enzyme possessing alkaline phosphodiesterase I and nucleotide pyrophosphatase activities (1994), Eur. J. Biochem., 226, 433-443.
[Lopez-Gomez 1998] Lopez-Gomez, J.; Costas, M.J.; Meireles Ribeiro, J.; Fernandez, A.; Romero, A.; Avalos, M.; Cameselle, J.C. Glycine-enhanced inhibition of rat liver nucleotide pyrophosphatase/phosphodiesterase-I by EDTA: a full account of the reported inhibition by commercial preparations of acidic fibroblast growth factor (FGF-1) (1998), FEBS Lett., 421, 77-79.
[Uriarte 1995] Uriarte, M.; Stalmans, W.; Hickman, S.; Bollen, M. Regulation of purified hepatic PC-1 (phosphodiesterase-I/nucleotide pyrophosphatase) by threonine auto(de)phosphorylation and by binding of acidic fibroblast growth factor (1995), Biochem. J., 306, 271-277.
[Stefanovic 1995] Stefanovic, V.; Vlahovic, P.; Ardaillou, R. Characterization and control of expression of cell surface alkaline phosphodiesterase I activity in rat mesangial glomerular cells (1995), Renal Physiol. Biochem., 18, 12-20.
[Rebbe 1991] Rebbe, N.F.; Tong, B.D.; Finley, E.M.; Hickman, S. Identification of nucleotide pyrophosphatase/alkaline phosphodiesterase I activity associated with the mouse plasma cell differentiation antigen PC-1 (1991), Proc. Natl. Acad. Sci. USA, 88, 5192-5196.
[Luthje 1985] Luthje, J.; Ogilvie, A. Catabolism of Ap3A and Ap4A in human plasma. Purification and characterization of a glycoprotein complex with 5'-nucleotide phosphodiesterase activity (1985), Eur. J. Biochem., 149, 119-127.
[Culp 1985] Culp, J.S.; Blytt, H.J.; Hermodson, M.; Butler, L.G. Amino acid sequence of the active site peptide of bovine intestinal 5'-nucleotide phosphodiesterase and identification of the active site residue as threonine (1985), J. Biol. Chem., 260, 8320-8324.
[Kelly 1975] Kelly, S.J.; Dardinger, D.E.; Butler, L.G. Hydrolysis of phosphonate esters catalyzed by 5'nucleotide phosphodiesterase (1975), Biochemistry, 14, 4983-4988.
[Kelly 1977] Kelly, S.J.; Butler, L.G. Enzymic hydrolysis of phosphonate esters. Reaction mechanism of intestinal 5'-nucleotide phosphodiesterase (1977), Biochemistry, 16, 1102-1104.
[Udvardy 1970] Udvardy, J.; Marre, E.; Farkas, G.L. Purification and properties of a phosphodiesterase from Avena leaf tissues (1970), Biochim. Biophys. Acta, 206, 392-403.
[Razzell 1963] Razzell, W.E. Phosphodiesterases (1963), Methods Enzymol., 6, 236-258.
[Yano 1985] Yano, T.; Funakoshi, I.; Yamashina, I. Purification and properties of nucleotide pyrophosphatase from human placenta (1985), J. Biochem., 98, 1097-1107.
[Kurosawa 1984] Kurosawa, S.i.; Hayashi, M.; Ishizawa, H. Purification and properties of alkaline phosphodiesterase from the fruit body of Flammulina velutipes (1984), Agric. Biol. Chem., 48, 299-305.
[Cameselle 1984] Cameselle, J.C.; Costas, M.J.; Sillero, M.A.G.; Sillero, A. Two low Km hydrolytic activities on dinucleoside 5',5'''-P1,P4-tetraphosphates in rat liver. Characterization as the specific dinucleoside tetraphosphatase and a phosphodiesterase-I-like enzyme (1984), J. Biol. Chem., 259, 2879-2885.
[Picher 2000] Picher, M.; Boucher, R.C. Biochemical evidence for an ecto alkaline phosphodiesterase I in human airways (2000), Am. J. Respir. Cell Mol. Biol., 23, 255-261.
[Bollen 2000] Bollen, M.; Gijsbers, R.; Ceulemans, H.; Stalmans, W.; Stefan, C. Nucleotide pyrophosphatases/phosphodiesterases on the move (2000), Crit. Rev. Biochem. Mol. Biol., 35, 393-432.
[Garcia-Nieto 2001] Garcia-Nieto, R.M.; Jose, E.S.; Martin-Nieto, J.; Villalobo, A. Characterization of a new plasma membrane-associated ecto-5'-phosphodiesterase/nucleotide-pyrophosphatase from rat hepatocarcinoma AS-30D cells (2001), J. Physiol. Biochem., 57, 31-40.
[Fuerstenau 2006] Fuerstenau, C.R.; Trentin, D.d.S.; Barreto-Chaves, M.L.; Sarkis, J.J. Ecto-nucleotide pyrophosphatase/phosphodiesterase as part of a multiple system for nucleotide hydrolysis by platelets from rats: kinetic characterization and biochemical properties (2006), Platelets, 17, 84-91.
[Acosta Maldonado 2008] Acosta Maldonado, P.; de Carvalho Correa, M.; Vargas Becker, L.; Flores, C.; Beatriz Moretto, M.; Morsch, V.; Chitolina Schetinger, M.R. Ectonucleotide pyrophosphatase/phosphodiesterase (E-NPP) and adenosine Ddaminase (ADA) activities in patients with uterine cervix neoplasia (2008), Clin. Biochem., 46, 400-406.
[Jackson 2007] Jackson, E.K.; Ren, J.; Zacharia, L.C.; Mi, Z. Characterization of renal ecto-phosphodiesterase (2007), J. Pharmacol. Exp. Ther., 321, 810-815.
[Ruecker 2007] Ruecker, B.; Almeida, M.E.; Libermann, T.A.; Zerbini, L.F.; Wink, M.R.; Sarkis, J.J. Biochemical characterization of ecto-nucleotide pyrophosphatase/phosphodiesterase (E-NPP, E.C. 3.1.4.1) from rat heart left ventricle (2007), Mol. Cell. Biochem., 306, 247-254.
[Asensio 2007] Asensio, A.C.; Rodriguez-Ferrer, C.R.; Castaneyra-Perdomo, A.; Oaknin, S.; Rotllan, P. Biochemical analysis of ecto-nucleotide pyrophosphatase phosphodiesterase activity in brain membranes indicates involvement of NPP1 isoenzyme in extracellular hydrolysis of diadenosine polyphosphates in central nervous system (2007), Neurochem. Int., 50, 581-590.
[Dhule 2006] Dhule, S.S.; Shetty, P.R.; Iyer, J.L.; Singhal, R.S. Purification and characterization of 5-phosphodiesterase from germinated barley (2006), Process Biochem., 41, 1899-1902.
[Hatch 2009] Hatch, N.E.; Franceschi, R.T. Osteoblast differentiation stage-specific expression of the pyrophosphate-generating enzyme PC-1 (2009), Cells Tissues Organs, 189, 65-69.
[Goldfine 2008] Goldfine, I.D.; Maddux, B.A.; Youngren, J.F.; Reaven, G.; Accili, D.; Trischitta, V.; Vigneri, R.; Frittitta, L. The role of membrane glycoprotein plasma cell antigen 1/ectonucleotide pyrophosphatase phosphodiesterase 1 in the pathogenesis of insulin resistance and related abnormalities (2008), Endocr. Rev., 29, 62-75.
[Yang 2009] Yang, X.C.; Sullivan, K.D.; Marzluff, W.F.; Dominski, Z. Studies of the 5' exonuclease and endonuclease activities of CPSF-73 in histone pre-mRNA processing (2009), Mol. Cell. Biol., 29, 31-42.
[Patel 2009] Patel, S.D.; Habeski, W.M.; Cheng, A.C.; de la Cruz, E.; Loh, C.; Kablaoui, N.M. Quinazolin-4-piperidin-4-methyl sulfamide PC-1 inhibitors: alleviating hERG interactions through structure based design (2009), Bioorg. Med. Chem. Lett., 19, 3339-3343.
[Laddha 2009] Laddha, S.S.; Bhatnagar, S.P. A new therapeutic approach in Parkinsons disease: some novel quinazoline derivatives as dual selective phosphodiesterase 1 inhibitors and anti-inflammatory agents (2009), Bioorg. Med. Chem., 17, 6796-6802.
[Li 2010] Li, Y.; Liu, J.; Hudson, M.; Kim, S.; Hatch, N.E. FGF2 promotes Msx2 stimulated PC-1 expression via Frs2/MAPK signaling (2010), J. Cell. Biochem., 111, 1346-1358.
[Ortiz-Capisano 2009] Ortiz-Capisano, M.C.; Liao, T.D.; Ortiz, P.A.; Beierwaltes, W.H. Calcium-dependent phosphodiesterase 1C inhibits renin release from isolated juxtaglomerular cells (2009), Am. J. Physiol. Regul. Integr. Comp. Physiol., 297, R1469-R1476.
[Shimizu 2009] Shimizu, K.; Murata, T.; Watanabe, Y.; Sato, C.; Morita, H.; Tagawa, T. Characterization of phosphodiesterase 1 in human malignant melanoma cell lines (2009), Anticancer Res., 29, 1119-1122.
[Cygnar 2009] Cygnar, K.D.; Zhao, H. Phosphodiesterase 1C is dispensable for rapid response termination of olfactory sensory neurons (2009), Nat. Neurosci., 12, 454-462.
[Cai 2011] Cai, Y.; Miller, C.L.; Nagel, D.J.; Jeon, K.I.; Lim, S.; Gao, P.; Knight, P.A.; Yan, C. Cyclic nucleotide phosphodiesterase 1 regulates lysosome-dependent type I collagen protein degradation in vascular smooth muscle cells (2011), Arterioscler. Thromb. Vasc. Biol., 31, 616-623.
[Interthal 2011] Interthal, H.; Champoux, J.J. Effects of DNA and protein size on substrate cleavage by human tyrosyl-DNA phosphodiesterase 1 (2011), Biochem. J., 436, 559-566.
[Perego 2011] Perego, P.; Cossa, G.; Tinelli, S.; Corna, E.; Carenini, N.; Gatti, L.; De Cesare, M.; Ciusani, E.; Zunino, F.; Luison, E.; Canevari, S.; Zaffaroni, N.; Beretta, G.L. Role of tyrosyl-DNA phosphodiesterase 1 and inter-players in regulation of tumor cell sensitivity to topoisomerase I inhibition (2011), Biochem. Pharmacol., 83, 27-36.
[Aerts 2011] Aerts, I.; Grobben, B.; Van Ostade, X.; Slegers, H. Cyclic AMP-dependent down regulation of ecto-nucleotide pyrophosphatase/phosphodiesterase 1 (NPP1) in rat C6 glioma (2011), Eur. J. Pharmacol., 654, 1-9.
[Lebedeva 2011] Lebedeva, N.A.; Rechkunova, N.I.; Lavrik, O.I. AP-site cleavage activity of tyrosyl-DNA phosphodiesterase 1 (2011), FEBS Lett., 585, 683-686.
[Giachini 2011] Giachini, F.R.; Lima, V.V.; Carneiro, F.S.; Tostes, R.C.; Webb, R.C. Decreased cGMP level contributes to increased contraction in arteries from hypertensive rats: role of phosphodiesterase 1 (2011), Hypertension, 57, 655-663.
[Banerjee 2010] Banerjee, B.; Roy, A.; Sen, N.; Majumder, H.K. A tyrosyl DNA phosphodiesterase 1 from kinetoplastid parasite Leishmania donovani (LdTdp1) capable of removing topo I-DNA covalent complexes (2010), Mol. Microbiol., 78, 119-137.
[Fehr 2010] Fehr, M.; Baechler, S.; Kropat, C.; Mielke, C.; Boege, F.; Pahlke, G.; Marko, D. Repair of DNA damage induced by the mycotoxin alternariol involves tyrosyl-DNA phosphodiesterase 1 (2010), Mycotoxin Res., 26, 247-256.
[Kaneko 2011] Kaneko, K.; Yamada, C.; Yanagida, A.; Koshu, T.; Umezawa, Y.; Itoh, K.; Hori, H.; Mitsui, T. Differential localizations and functions of rice nucleotide pyrophosphatase/phosphodiesterase isozymes 1 and 3 (2011), Plant Biotechnol., 28, 69-76.
[Lee 2010] Lee, S.Y.; Kim, H.; Hwang, H.J.; Jeong, Y.M.; Na, S.H.; Woo, J.C.; Kim, S.G. Identification of tyrosyl-DNA phosphodiesterase as a novel DNA damage repair enzyme in Arabidopsis (2010), Plant Physiol., 154, 1460-1469.
[Conda-Sheridan 2013] Conda-Sheridan, M.; Reddy, P.V.; Morrell, A.; Cobb, B.T.; Marchand, C.; Agama, K.; Chergui, A.; Renaud, A.; Stephen, A.G.; Bindu, L.K.; Pommier, Y.; Cushman, M. Synthesis and biological evaluation of indenoisoquinolines that inhibit both tyrosyl-DNA phosphodiesterase I (Tdp1) and topoisomerase I (Top1) (2013), J. Med. Chem., 56, 182-200.
[Lebedeva 2012] Lebedeva, N.A.; Rechkunova, N.I.; El-Khamisy, S.F.; Lavrik, O.I. Tyrosyl-DNA phosphodiesterase 1 initiates repair of apurinic/apyrimidinic sites (2012), Biochimie, 94, 1749-1753.
[Comeaux 2014] Comeaux, E.Q.; van Waardenburg, R.C. Tyrosyl-DNA phosphodiesterase I resolves both naturally and chemically induced DNA adducts and its potential as a therapeutic target (2014), Drug Metab. Rev., 46, 494-507.
[Murai 2012] Murai, J.; Huang, S.Y.; Das, B.B.; Dexheimer, T.S.; Takeda, S.; Pommier, Y. Tyrosyl-DNA phosphodiesterase 1 (TDP1) repairs DNA damage induced by topoisomerases I and II and base alkylation in vertebrate cells (2012), J. Biol. Chem., 287, 12848-12857.
[Traini 2014] Traini, M.; Quinn, C.M.; Sandoval, C.; Johansson, E.; Schroder, K.; Kockx, M.; Meikle, P.J.; Jessup, W.; Kritharides, L. Sphingomyelin phosphodiesterase-like 3A (SMPDL3A) is a novel nucleotide phosphodiesterase regulated by cholesterol in human macrophages (2014), J. Biol. Chem., 289, 32895-32913.
[Nguyen 2012] Nguyen, T.X.; Morrell, A.; Conda-Sheridan, M.; Marchand, C.; Agama, K.; Bermingham, A.; Bermingam, A.; Stephen, A.G.; Chergui, A.; Naumova, A.; Fisher, R.; OKeefe, B.R.; Pommier, Y.; Cushman, M. Synthesis and biological evaluation of the first dual tyrosyl-DNA phosphodiesterase I (Tdp1)-topoisomerase I (Top1) inhibitors (2012), J. Med. Chem., 55, 4457-4478.
[Lv 2014] Lv, P.C.; Agama, K.; Marchand, C.; Pommier, Y.; Cushman, M. Design, synthesis, and biological evaluation of O-2-modified indenoisoquinolines as dual topoisomerase I-tyrosyl-DNA phosphodiesterase I inhibitors (2014), J. Med. Chem., 57, 4324-4336.
[Nadel 2014] Nadel, Y.; Lecka, J.; Gilad, Y.; Ben-David, G.; Foerster, D.; Reiser, G.; Kenigsberg, S.; Camden, J.; Weisman, G.A.; Senderowitz, H.; Sevigny, J.; Fischer, B. Highly potent and selective ectonucleotide pyrophosphatase/phosphodiesterase I inhibitors based on an adenosine 5-(alpha or gamma)-thio-(alpha,beta- or beta,gamma)-methylenetriphosphate scaffold (2014), J. Med. Chem., 57, 4677-4691.
[Guo 2014] Guo, D.; Dexheimer, T.S.; Pommier, Y.; Nash, H.A. Neuroprotection and repair of 3-blocking DNA ends by glaikit (gkt) encoding Drosophila tyrosyl-DNA phosphodiesterase 1 (TDP1) (2014), Proc. Natl. Acad. Sci. USA, 111, 15816-15820.
[Khomenko 2016] Khomenko, T.; Zakharenko, A.; Odarchenko, T.; Arabshahi, H.J.; Sannikova, V.; Zakharova, O.; Korchagina, D.; Reynisson, J.; Volcho, K.; Salakhutdinov, N.; Lavrik, O. New inhibitors of tyrosyl-DNA phosphodiesterase I (Tdp 1) combining 7-hydroxycoumarin and monoterpenoid moieties (2016), Bioorg. Med. Chem., 24, 5573-5581 .
[Bautista Nino 2015] Bautista Nino, P.K.; Durik, M.; Danser, A.H.; de Vries, R.; Musterd-Bhaggoe, U.M.; Meima, M.E.; Kavousi, M.; Ghanbari, M.; Hoeijmakers, J.H.; O'Donnell, C.J.; Franceschini, N.; Janssen, G.M.; De Mey, J.G.; Liu, Y.; Shanahan, C.M.; Franco, O.H.; Dehghan, A.; Roks, A.J. Phosphodiesterase 1 regulation is a key mechanism in vascular aging (2015), Clin. Sci., 129, 1061-1075 .
[Comeaux 2015] Comeaux, E.Q.; Cuya, S.M.; Kojima, K.; Jafari, N.; Wanzeck, K.C.; Mobley, J.A.; Bjornsti, M.A.; van Waardenburg, R.C. Tyrosyl-DNA phosphodiesterase I catalytic mutants reveal an alternative nucleophile that can catalyze substrate cleavage (2015), J. Biol. Chem., 290, 6203-6214 .
[Borda 2015] Borda, M.A.; Palmitelli, M.; Veron, G.; Gonzalez-Cid, M.; de Campos Nebel, M. Tyrosyl-DNA-phosphodiesterase I (TDP1) participates in the removal and repair of stabilized-Top2alpha cleavage complexes in human cells (2015), Mutat. Res., 781, 37-48 .